# Inner_mitochondrial_membrane
Type: complex
Organism: Homo sapiens
Identifier: SIGNOR-C411
Members: phosphatidylethanolamine, cardiolipin, phosphatidylcholine

Targets:
- Inner_mitochondrial_membrane (complex) up-regulates Mitochondrial_biogenesis (phenotype) (indirect). PMID 25627476
- Inner_mitochondrial_membrane (complex) up-regulates CoQ-cytochrome c reductase-Mitochondrial respiratory chain complex III (complex) by relocalization. PMID 25627476
- Inner_mitochondrial_membrane (complex) up-regulates Cytochrome c oxidase-Mitochondrial respiratory chain complex IV (complex) by relocalization. PMID 25627476
- Inner_mitochondrial_membrane (complex) up-regulates NADH-ubiquinone oxidoreductase-Mitochondrial respiratory chain complex I (complex) by relocalization. PMID 25627476
- Inner_mitochondrial_membrane (complex) up-regulates Succinate dehydrogenase-Mitochondrial respiratory chain complex II (complex) by relocalization. PMID 25627476